Carbonaceous supports for Schiff base metal complexes: Strategies for enhanced catalytic efficiency
Carbonaceous supports for Schiff base metal complexes: Strategies for enhanced catalytic efficiency. Abhishek Maurya, et al. iScience. 2026 Mar 20;29(3). PMC12973735, F28

Possible mechanistic pathway for photoreduction of CO2 using npg-C3N4 based Ir complex
